Reaction: S-adenosyl-L-methionine:carminomycin 4-O-methyltransferase
KEGG reaction R06693

Equation:
Carminomycin + S-Adenosyl-L-methionine <=> Daunorubicin + S-Adenosyl-L-homocysteine

Compounds:
* S-Adenosyl-L-methionine (C00019, C15H22N6O5S)
* S-Adenosyl-L-homocysteine (C00021, C14H20N6O5S)
* Daunorubicin (C01907, C27H29NO10)
* Carminomycin (C12432, C26H27NO10)

Substrate-product pairs:
* S-Adenosyl-L-methionine / S-Adenosyl-L-homocysteine (RC00003)
* Daunorubicin / Carminomycin (RC00392)

Pathways:
* Biosynthesis of type II polyketide products (map01057)
* Biosynthesis of secondary metabolites (map01110)

Enzymes:
* carminomycin 4-O-methyltransferase (EC 2.1.1.292)

Orthologs:
* carminomycin 4-O-methyltransferase (dnrK, dauK, K15954)

Cross-references:
* RHEA: 38314
